Ras-related protein Rap-1b-like protein (gene RAP1BL, UniProt A6NIZ1, HMDBP08169)

Organism: Homo sapiens
EC: 3.6.5.2
Location: Cell membrane; Cytoplasm; cytosol
General function: Involved in GTP binding
Domains: Ras (PF00071)

Associated metabolites
Cyclic AMP

Gene Ontology
Component: cell part; intracellular; membrane
Function: nucleoside-triphosphatase activity; guanyl nucleotide binding; guanyl ribonucleotide binding; gtp binding; nucleotide binding; gtpase activity; binding; catalytic activity; hydrolase activity; hydrolase activity, acting on acid anhydrides; hydrolase activity, acting on acid anhydrides, in phosphorus-containing anhydrides; pyrophosphatase activity; purine nucleotide binding
Process: signal transduction; regulation of cellular process; regulation of biological process; biological regulation; intracellular signal transduction; small gtpase mediated signal transduction

References
PMID 15372022